Pathway: selenocysteinyl-tRNA(Sec) biosynthesis
Organism: Prochlorococcus marinus (strain AS9601)

Class: Aminoacyl-tRNA biosynthesis

Sub-pathway: L-seryl-tRNA(Sec) from L-serine and tRNA(Sec)
Step 1 of 1: Serine--tRNA ligase, gene serS (A9601_13811), UniProt A2BSA4, EC 6.1.1.11
  tRNA(Ser) + L-serine + ATP = L-seryl-tRNA(Ser) + AMP + diphosphate + H(+) [RHEA:12292]
  tRNA(Sec) + L-serine + ATP = L-seryl-tRNA(Sec) + AMP + diphosphate + H(+) [RHEA:42580]
  Location: Cytoplasm
  Evidence for the pathway: by sequence model
